HAP4 (SGD:S000001592)
Organism: Saccharomyces cerevisiae S288C
Type: Gene Ontology causal activity model

Annotated activities:
- HAP4 has RNA polymerase II-specific DNA-binding transcription factor binding [direct assay: PMID 11423663]
- HAP4 has RNA polymerase II-specific DNA-binding transcription factor binding; input TRA1 [physical interaction: PMID 11423663]
- HAP4 acts in positive regulation of transcription by RNA polymerase II (part of regulation of cellular respiration) [mutant phenotype: PMID 2676721]
- HAP4 has transcription coactivator activity [mutant phenotype: PMID 2123465]
Other statements:
- HAP4 (part of CCAAT-binding factor complex) [direct assay: PMID 2676721]